L-lysine biosynthesis via DAP pathway in Clostridium botulinum (strain Hall / ATCC 3502 / NCTC 13319 / Type A)

Class: Amino-acid biosynthesis

Sub-pathway: LL-2,6-diaminopimelate from (S)-tetrahydrodipicolinate (acetylase route)
Step 1 of 3: 2,3,4,5-tetrahydropyridine-2,6-dicarboxylate N-acetyltransferase, gene dapH (CBO3156), UniProt A5I6N5, EC 2.3.1.89
  (S)-2,3,4,5-tetrahydrodipicolinate + acetyl-CoA + H2O = L-2-acetamido-6-oxoheptanedioate + CoA [RHEA:13085]
  Evidence for the pathway: by sequence model
